HXT17 (SGD:S000005355)
Organism: Saccharomyces cerevisiae S288C
Type: Gene Ontology causal activity model

Annotated activities:
- HXT17 has D-glucose transmembrane transporter activity [mutant phenotype: PMID 10618490]
- HXT17 has fructose transmembrane transporter activity [mutant phenotype: PMID 10618490]
- HXT17 has mannose transmembrane transporter activity [mutant phenotype: PMID 10618490]
- HXT17 acts in mannitol transmembrane transport [genetic interaction: PMID 26996892]
- HXT17 acts in hexose transmembrane transport [mutant phenotype: PMID 10618490]
- HXT17 acts in sorbitol transmembrane transport [genetic interaction: PMID 26996892]
Other statements:
- HXT17 (located in cell periphery) [high throughput direct assay: PMID 26928762]
- HXT17 (located in fungal-type vacuole) [high throughput direct assay: PMID 26928762]